Category: Sp1 C2H2-type zinc-finger protein
Organism: Homo sapiens
Source: UniProt family, family

Members (19):
- KLF10, KLF11, KLF12, KLF13, KLF14, KLF15, KLF16, KLF17, KLF8, KLF9, SP1, SP2, SP3, SP4, SP5, SP6, SP7, SP8, SP9